Possible Homo sapiens genes, matched automatically to the figure's text: CD36, NOX1, DDC
Possible Mus musculus genes, matched automatically to the figure's text: Cd36, Nox1, Ddc

Caption: Surface components of P. acnes are recognized by both CD36 and TLR-2. CD36 triggers the production of O2•− through the NADPH oxidase pathway (NOX) and combines with NO to form peroxinitrites which, in turn, activate p38 and ERK MAPKs, thus contributing to IL-8 production. In parallel, IL-8 production is activated through the TLR-2 signalling pathway.
Paper: Production of Superoxide Anions by Keratinocytes Initiates P. acnes-Induced Inflammation of the Skin. Philippe A. Grange, et al. PLoS Pathog. 2009 Jul;5(7):e1000527. PMC2709429, F11
Pathway figure: Production of Superoxide Anions by Keratinocytes Initiates P. acnes-Induced Inflammation of the Skin
